Pentose and glucuronate interconversion in Latilactobacillus sakei subsp. sakei (strain 23K) (Lactobacillus sakei subsp. sakei)

Class: Carbohydrate metabolism

Member: Uronate isomerase, gene uxaC (LCA_0129), UniProt Q38ZF1, EC 5.3.1.12
  D-glucuronate = D-fructuronate [RHEA:13049]
  aldehydo-D-galacturonate = keto-D-tagaturonate [RHEA:27702]
  Evidence for the pathway: by sequence model
